Activation, PXR/SXR leads to Up Regulation, CD36
Key event relationship 529, AOP-Wiki
Upstream event: Activation, PXR/SXR
Downstream event: Up Regulation, CD36

Part of:
- NR1I2 (Pregnane X Receptor, PXR)  activation leading to hepatic steatosis (AOP 60)